ecm structure
Organism: Homo sapiens
Source: GO Intercell, mainclass

Members (400):
ABI3BP, ACAN, ACTA1, ACTB, ACTBL2, ACTG1, ACTN1, ACTN2, ACTN3, ACTR2, ACTR3, ADIPOQ, AEBP1, AGRN, AHNAK, AMBN, AMELX, AMELY, ANOS1, APOE, ARC, ARPC1B, ARPC2, ARPC3, ARPC4, ARPC5, ASPN, B2M, BGLAP, BGN, BMPER, CCN1, CD2AP, CHADL, CHI3L1, CILP, CLTC, CLTCL1, CMTM8, COL10A1, COL11A1, COL11A2, COL12A1, COL13A1, COL14A1, COL15A1, COL16A1, COL17A1, COL18A1, COL19A1
COL1A1, COL1A2, COL21A1, COL22A1, COL23A1, COL24A1, COL25A1, COL27A1, COL28A1, COL2A1, COL3A1, COL4A1, COL4A2, COL4A3, COL4A4, COL4A5, COL4A6, COL5A1, COL5A2, COL5A3, COL6A1, COL6A2, COL6A3, COL6A5, COL6A6, COL7A1, COL8A1, COL8A2, COL9A1, COL9A2, COL9A3, COLQ, COMP, COPA, CRELD1, CROCC, CRYAB, CSRP1, CTHRC1, DAG1, DBNL, DCN, DES, DLG1, DPT, DSP, DSPP, DST, ECM1, EDIL3
EFEMP1, EFEMP2, ELN, EMILIN1, EMILIN2, EMILIN3, ENAM, EPB41L2, ERBIN, ESM1, EVPL, FAU, FBLN1, FBLN2, FBLN5, FBN1, FBN2, FBN3, FCGBP, FGA, FGB, FGG, FGL2, FLG, FLG2, FMOD, FN1, FRAS1, GNL1, H1-8, H2AC1, H2AC12, H2AC14, H2AC15, H2AC18, H2AC20, H2AC21, H2AC25, H2AC4, H2AC6, H2AC7, H2AJ, H2AX, H2AZ1, H2AZ2, H2BC11, H2BC12, H2BC12L, H2BC13, H2BC14
H2BC15, H2BC18, H2BC21, H2BC5, H2BC7, H2BC9, H3-3A, H3-4, H3C11, H3C15, H4C4, HAPLN1, HAPLN4, HLA-DRB1, HMCN1, HMCN2, HMOX1, HSPB6, HSPG2, IGFBP7, IMPG1, IMPG2, INA, JAG1, JUP, KRT1, KRT10, KRT12, KRT13, KRT14, KRT15, KRT16, KRT18, KRT19, KRT2, KRT24, KRT25, KRT26, KRT27, KRT28, KRT3, KRT31, KRT32, KRT33A, KRT33B, KRT34, KRT35, KRT36, KRT37, KRT38
KRT5, KRT6A, KRT6B, KRT6C, KRT7, KRT71, KRT72, KRT73, KRT74, KRT75, KRT76, KRT77, KRT78, KRT79, KRT81, KRT83, KRT84, KRT85, KRT86, KRT9, LAD1, LAMA1, LAMA2, LAMA3, LAMA4, LAMA5, LAMB1, LAMB2, LAMB3, LAMC1, LAMC2, LAMC3, LTBP1, LTBP2, LTBP4, LUM, MACROH2A1, MACROH2A2, MAL2, MATN1, MATN2, MATN3, MEPE, MFAP2, MFAP4, MFAP5, MFGE8, MGP, MMRN1, MMRN2
MRPL18, MSN, MUC17, MUC3A, MUC4, MUC5AC, MUC5B, MUC6, MXRA5, MYH11, MYL6, MYL6B, NEB, NEBL, NID1, NID2, NPNT, NUMA1, NUTF2, OC90, OGN, OLFM4, OPTC, OTOG, OTOGL, PCLO, PCOLCE, PI3, PLEC, PLS1, PODN, PODNL1, POSTN, POTEE, POTEF, POTEI, POTEJ, POTEKP, PPFIA2, PPL, PRELP, PRG2, PRG3, PRG4, PRPH, PSMD11, PSMD13, PXDN, RIMS2, RPL10A
RPL11, RPL12, RPL14, RPL22, RPL23, RPL23A, RPL24, RPL26, RPL26L1, RPL27, RPL28, RPL3, RPL30, RPL31, RPL34, RPL35A, RPL37A, RPL39, RPL4, RPL5, RPLP0, RPLP2, RPS11, RPS13, RPS14, RPS15A, RPS16, RPS18, RPS19, RPS2, RPS20, RPS25, RPS26, RPS27A, RPS28, RPS29, RPS3, RPS3A, RPS4X, RPS5, RPS8, RPS9, RPSA, SBSPON, SEC13, SEPTIN7, SPARC, SPOCK1, SPON1, SPRR3
SPTAN1, SPTBN1, SPTBN2, SPTBN4, SRPX, SRPX2, SSPOP, STATH, STX2, TECTA, TECTB, TFPI2, TGFBI, TGM3, THBS1, THBS2, THBS3, THSD4, TINAGL1, TLN1, TNC, TNXB, TPM4, TTN, TUBA1A, TUBA4A, TUBB, TUBB1, TUBB2A, TUBB3, TUBB4A, TUBB4B, TUBB6, TUBB8, TUBB8B, TUFT1, UBA52, UPK1B, VCAN, VCL, VIM, VPS25, VTN, VWA1, VWF, ZAN, ZP1, ZP2, ZP3, ZP4